Automatic matches of the figure's words to Homo sapiens gene names (unchecked): PIAS2, JAK2, STAT3

Caption: Flow diagram of the links between PIAS2 and JAK2/STAT3 pathway in HG-treated podocytes
Paper: Protein Inhibitor of Activated STAT2 Protects against Podocyte Injury in Diabetic Nephropathy via Inhibiting JAK2/STAT3 Pathway. Xia Li, et al. Kidney Blood Press Res. 2025;50(1). PMC12680398, F9
Pathway figure: Protein Inhibitor of Activated STAT2 Protects against Podocyte Injury in Diabetic Nephropathy via Inhibiting JAK2/STAT3 Pathway
